A mathematical model

Compartments: CCO-CYTOSOL

Species
- AMP: symbol AMP_c; CHEBI:456215; cas 61-19-8; HMDB HMDB00045; PubChem 15938965; KEGG C00020
- ATP: symbol ATP_c; CHEBI:30616; cas 56-65-5; HMDB HMDB00538; PubChem 5461108; KEGG C00002
- H+: symbol PROTON_c; CHEBI:15378; cas 12408-02-5; HMDB HMDB59597; PubChem 1038; KEGG C00080
- 5-phospho-alpha-D-ribose 1-diphosphate: symbol PRPP_c; CHEBI:58017; cas 13270-65-0; HMDB HMDB00280; PubChem 20848918; KEGG C00119
- D-ribose 5-phosphate: symbol RIBOSE__45__5P_c; CHEBI:78346; cas 4300-28-1; HMDB HMDB01548; PubChem 24794349; KEGG C00117

Reactions
1. PRPPSYN-RXN: D-ribose 5-phosphate + ATP => H+ + 5-phospho-alpha-D-ribose 1-diphosphate + AMP
   EC 2.7.6.1, rhea 15612, KEGG R01049

This is Generated from the BioCyc Pathway/Genome Database Rhodospirillum rubrum ATCC 11170 (SBML model, repository pnnl/Pathway_Controlled_Optimization).